Text mining of the figure suggests these Homo sapiens genes: MIR19A, CEBPB, EPHB2, MAPK1, MAPK3, TGFB1, TGFB2, TGFB3, PRMT1, PPARGC1A, FBN1

Caption: The mechanism by which TGF-β controls fibroblast activity in asthma through SMAD2/3→C/EBPβ→PRMT1→PGC-1α signaling. In human lung fibroblasts, TGF-β stimulation activates SMAD2/3 signaling, which induces the expression of C/EBPβ. C/EBPβ is essential for PRMT1 upregulation, which orchestrates PGC-1α, mitochondria mass, and fibroblast proliferation. Therefore, PRMT1 and C/EBPβ may play a crucial role in fibrotic processes and present a novel therapeutic target in chronic inflammatory pulmonary diseases.
Paper: TGF-β Upregulated Mitochondria Mass through the SMAD2/3→C/EBPβ→PRMT1 Signal Pathway in Primary Human Lung Fibroblasts. Qingzhu Sun, et al. J Immunol. 2019 Jan 1;202(1):37-47. PMC6305796, F9
Pathway figure: The mechanism by which TGFB controls fibroblast activity in asthma through SMAD2/3→C/EBPB→PRMT1→PGC-1A signaling
